IMP biosynthesis via salvage pathway in Mycobacterium avium

Class: Purine metabolism

Sub-pathway: IMP from hypoxanthine
Step 1 of 1: Hypoxanthine-guanine phosphoribosyltransferase, gene hpt, UniProt P96794, EC 2.4.2.8
  hypoxanthine + 5-phospho-alpha-D-ribose 1-diphosphate => IMP + diphosphate [RHEA:17973]
  guanine + 5-phospho-alpha-D-ribose 1-diphosphate => GMP + diphosphate [RHEA:25424]
  Cofactors: Mg(2+)
  Location: Cytoplasm
  Evidence for the pathway: by similarity
